Caption: HER2 signaling pathway and binding union site of antibodies targeting HER2. HER2 receptor contains four extracellular domains: I, II, III and IV, as represented. Each HER2-directed therapy to a specific domain of the receptor.
Paper: HER2-Positive Gastric Cancer: The Role of Immunotherapy and Novel Therapeutic Strategies. Anna Pous, et al. Int J Mol Sci. 2023 Jul;24(14):11403. PMC10380453, F1
Pathway figure: HER2-Positive Gastric Cancer: The Role of Immunotherapy and Novel Therapeutic Strategies
